Relations of Homo sapiens PTTG1IP in Comparative Toxicogenomics Database, through Pathway Commons
Gene-to-gene relations here were derived automatically, often by joining two papers through a shared chemical. They need not mean that one gene acts on the other.

PTTG1IP has its expression controlled by NAT10 [PMID 35877022].
PTTG1IP is affected by 4,4'-sulfonyldiphenol [PMID 34186270]; Bisphenol B [PMID 34186270]; CGP 52608 [PMID 28238834]; Resveratrol [PMID 23557933]; benzo[a]pyrene [PMID 27901495]; bisphenol A [PMID 30903817, 34186270]; butanal [PMID 26079696]; caffeine [PMID 35688186]; cobalt dichloride [PMID 19376846]; disodium selenite [PMID 18175754]; ozone [PMID 35430440]; silicon dioxide [PMID 25895662]; trichostatin A [PMID 28542535].
PTTG1IP is in a complex with RORA.